TSEN15 (Homo sapiens): relations recorded in Comparative Toxicogenomics Database

TSEN15 is affected by (-)-demecolcine [PMID 23649840]; 2,3,7,8-tetrachlorodibenzodioxine [PMID 20106945, 21632981]; CH-223191 [PMID 28655636]; Vincristine [PMID 23649840]; acrolein [PMID 32699268]; acrylamide [PMID 32763439]; alpha-pinene [PMID 32699268]; atrazine [PMID 22378314]; bortezomib [PMID 20977926]; cadmium atom [PMID 23369406]; carbamazepine [PMID 25979313]; cobalt dichloride [PMID 19320972]; copper(II) sulfate [PMID 19549813]; coumestrol [PMID 19167446]; cyclosporin A [PMID 20106945, 27989131]; cylindrospermopsin [PMID 24921660]; diethylstilbestrol [PMID 36621641]; doxorubicin [PMID 29803840]; hydrogen peroxide [PMID 18951874]; isobutanol [PMID 29432896]; nickel atom [PMID 25583101]; ozone [PMID 32699268]; perfluorononanoic acid [PMID 32588087]; quercetin [PMID 21632981]; sunitinib [PMID 31533062].
TSEN15 is affected by testosterone [PMID 33359661]; tunicamycin [PMID 29453283]; valproic acid [PMID 23179753, 24935251, 25979313, 28001369, 29154799]; volatile organic compound [PMID 32699268]; vorinostat [PMID 27188386].